spermine + S-adenosyl 3-(methylsulfanyl)propylamine = N(4)-aminopropylspermine + S-methyl-5'-thioadenosine + H(+)
Rhea reaction RHEA:42880

Left side:
- spermine [spermine(4+)]: CHEBI:45725; formula C10H30N4, charge 4; SMILES [NH3+]CCC[NH2+]CCCC[NH2+]CCC[NH3+]
- S-adenosyl 3-(methylsulfanyl)propylamine [S-adenosylmethioninaminium]: CHEBI:57443; formula C14H24N6O3S, charge 2; SMILES C[S+](CCC[NH3+])C[C@H]1O[C@@H](n2cnc3c(N)ncnc32)[C@H](O)[C@@H]1O
Right side:
- N(4)-aminopropylspermine [N4-aminopropylspermine(5+)]: CHEBI:82772; formula C13H38N5, charge 5; SMILES [NH3+]CCC[NH2+]CCCC[NH+](CCC[NH3+])CCC[NH3+]
- S-methyl-5'-thioadenosine [5'-S-methyl-5'-thioadenosine]: CHEBI:17509; formula C11H15N5O3S, charge 0; SMILES CSC[C@H]1O[C@@H](n2cnc3c(N)ncnc32)[C@H](O)[C@@H]1O
- H(+) [hydron]: CHEBI:15378; formula H, charge 1; SMILES [H+]
Reaction SMILES (left to right): [NH3+]CCC[NH2+]CCCC[NH2+]CCC[NH3+].C[S+](CCC[NH3+])C[C@H]1O[C@@H](N2C=NC3=C2N=CN=C3N)[C@H](O)[C@@H]1O>>[NH3+]CCC[NH2+]CCCC[NH+](CCC[NH3+])CCC[NH3+].CSC[C@H]1O[C@@H](N2C=NC3=C2N=CN=C3N)[C@H](O)[C@@H]1O.[H+]
Status: approved, chemically balanced.

Literature: PMID:24610711
